Organism: Shewanella baltica (strain OS195)

Sub-pathway: L-glutamate and succinate from L-arginine
Step 2 of 5: N-succinylarginine dihydrolase, gene astB (Sbal195_2610), UniProt A9L516, EC 3.5.3.23
  N(2)-succinyl-L-arginine + 2 H2O + 2 H(+) = N(2)-succinyl-L-ornithine + 2 NH4(+) + CO2 [RHEA:19533]
  Function: Catalyzes the hydrolysis of N(2)-succinylarginine into N(2)-succinylornithine, ammonia and CO(2).
  Evidence for the pathway: by sequence model
Step 4 of 5: N-succinylglutamate 5-semialdehyde dehydrogenase, gene astD (Sbal195_3878), UniProt A9L3U4, EC 1.2.1.71
  N-succinyl-L-glutamate 5-semialdehyde + NAD(+) + H2O = N-succinyl-L-glutamate + NADH + 2 H(+) [RHEA:10812]
  Function: Catalyzes the NAD-dependent reduction of succinylglutamate semialdehyde into succinylglutamate.
  Evidence for the pathway: by sequence model
Step 5 of 5: Succinylglutamate desuccinylase, gene astE (Sbal195_2198), UniProt A9L1C2, EC 3.5.1.96
  N-succinyl-L-glutamate + H2O = L-glutamate + succinate [RHEA:15169]
  Cofactors: Zn(2+)
  Function: Transforms N(2)-succinylglutamate into succinate and glutamate.
  Evidence for the pathway: by sequence model

Pathway: L-arginine degradation via AST pathway (amino-acid degradation) in Shewanella baltica (strain OS195).
